Propanoate metabolism in an organism that the file does not name
Subsystem of Published model iMA945, a genome-scale metabolic model of an organism that the file does not name. It holds 1 reaction.
The model file names no subsystems; reactions are grouped by the subsystem or pathway that their identifiers have in BiGG, VMH, KEGG or MetaCyc, so a group may be only a fragment of its pathway.

1. 2-methylisocitrate dehydratase (MICITD)
   2mcacn + h2o → micit  (cytoplasm)